MNXR161429: Phospholipid: diacylglycerol acyltransferase (16:1(9Z)/14:0/16:1(9Z))

Reaction: 1,2-Diacyl-sn-glycerol(16:1(9Z)/14:0) + Phosphatidylethanolamine (dihexadec-9enoyl, n-C16:1) = Triacylglycerol (16:1(9Z)/14:0/16:1(9Z)) + a 1-acyl-sn-glycero-3-phosphoethanolamine (n-C16:1)
Not balanced or not checked.
Compounds:
- 1,2-Diacyl-sn-glycerol(16:1(9Z)/14:0) (MNXM1091519; biggM:12dgr1619Z140)
- Phosphatidylethanolamine (dihexadec-9enoyl, n-C16:1) (MNXM739592; biggM:pe161), C37H70NO8P, charge 0, SMILES CCCCCCC=CCCCCCCCC(=O)OCC(COP(=O)([O-])OCC[NH3+])OC(=O)CCCCCCCC=CCCCCCC
- Triacylglycerol (16:1(9Z)/14:0/16:1(9Z)) (MNXM1094187; biggM:tag1619Z1401619Z)
- a 1-acyl-sn-glycero-3-phosphoethanolamine (n-C16:1) (MNXM6601; metacycM:CPD0-2151), C21H42NO7P, charge 0, SMILES CCCCCCCCC=CCCCCCC(=O)OC[C@@H](O)COP(=O)([O-])OCC[NH3+]

The same reaction in each source database:
- BiGG PLDAGAT_HDE_MYRS_HDE_PE_11_c (Phospholipid: diacylglycerol acyltransferase (16:1(9Z)/14:0/16:1(9Z))): 1-Acyl-sn-glycero-3-phosphoethanolamine (n-C16:1) + Triacylglycerol (16:1(9Z)/14:0/16:1(9Z)) = Phosphatidylethanolamine (dihexadec-9enoyl, n-C16:1) + 1,2-Diacyl-sn-glycerol(16:1(9Z)/14:0)
